Organism: Homo sapiens
EC: 2.7.11.1
Location: Nucleus; Nucleus; Cytoplasm; PML body
General function: Involved in protein kinase activity
Specific function: Serine/threonine kinase which acts as a positive regulator of apoptosis. Phosphorylates histone H3 on 'Thr-11' at centromeres during mitosis. Regulates myosin light chain phosphatase through phosphorylation of MYPT1 thereby regulating the assembly of the actin cytoskeleton, cell migration, invasiveness of tumor cells, smooth muscle contraction and neurite outgrowth. Involved in the formation of promyelocytic leukemia protein nuclear body (PML-NB), one of many subnuclear domains in the eukaryotic cell nucleus, and which is involved in oncogenesis and viral infection
Domains: Pkinase (PF00069)

Associated metabolites
Magnesium; Adenosine triphosphate; ADP

Gene Ontology
Function: protein serine/threonine kinase activity; protein kinase activity; atp binding; adenyl ribonucleotide binding; adenyl nucleotide binding; purine nucleoside binding; nucleoside binding; kinase activity; transferase activity, transferring phosphorus-containing groups; transferase activity; binding; catalytic activity
Process: metabolic process; cellular metabolic process; phosphorus metabolic process; phosphate metabolic process; phosphorylation; protein amino acid phosphorylation

References
PMID 14702039, PMID 15489334, PMID 17344846, PMID 18515077, PMID 9488481, PMID 10356987, PMID 12917339, PMID 12560483, PMID 17158456

Protein: Death-associated protein kinase 3 (gene DAPK3, UniProt O43293, HMDBP01144, locus 19p13.3); also called DAP kinase 3, DAP-like kinase, Dlk, ZIP-kinase